Type: small molecule
Organism: Homo sapiens

Curated causal relations that act on it:
- PNPLA6 (Patatin-like phospholipase domain-containing protein 6) down-regulates the quantity of [this small molecule] by chemical modification.
  Evidence (PMID 25033069; Homo sapiens): PNPLA6 encodes NTE, a lysophospholipase that converts [this small molecule] (LPC) to glycerophosphocholine. PNPLA6 is expressed in neurons throughout the brain, particularly in the cortex, Purkinje cells of the cerebellum, and hippocampus

Regulated entity: Lysophosphatidylcholine
Identifier: CID:5311264